Curated chemical-gene interactions, Comparative Toxicogenomics Database
Organism: organism not stated

The compound results in increased expression of:
- DDIT4 (PMID 24764117)

Interactions in context:
- [[Selegiline results in increased expression of TXN] which results in increased expression of BCL2] which results in decreased susceptibility to the compound (PMID 16099847)
- BCL2L1 protein results in decreased susceptibility to the compound (PMID 14749429)
- Lithium Chloride inhibits the reaction [the compound results in decreased expression of CCND1 protein] (PMID 15247282)
- FGF2 protein results in decreased susceptibility to the compound (PMID 7882977)
- FGF9 protein results in decreased susceptibility to the compound (PMID 19476551)
- INHBA protein results in decreased susceptibility to the compound (PMID 7882977)
- [[Selegiline results in decreased activity of MAOB protein] which results in decreased metabolism of 1-Methyl-4-phenyl-1,2,3,6-tetrahydropyridine] which results in decreased chemical synthesis of the compound (PMID 16099847)
- PNOC protein affects the susceptibility to the compound (PMID 26687234)
- Donepezil inhibits the reaction [SLC22A2 protein results in increased uptake of the compound] (PMID 20924140)
- Metoprolol inhibits the reaction [SLC22A2 protein results in increased uptake of the compound] (PMID 20924140)
- Ofloxacin inhibits the reaction [SLC22A2 protein results in increased uptake of the compound] (PMID 20924140)
- Ranitidine inhibits the reaction [SLC22A2 protein results in increased uptake of the compound] (PMID 20924140)
- SLC22A2 protein results in increased uptake of the compound (PMID 20924140)
- [[Selegiline results in increased expression of TXN] which results in increased expression of SOD2] which results in decreased susceptibility to the compound (PMID 16099847)
- SPP1 protein results in decreased susceptibility to the compound (PMID 20626561)
- [Selegiline results in increased expression of TXN] which results in decreased susceptibility to the compound (PMID 16099847)
- TXN protein affects the susceptibility to the compound (PMID 16099847)
- TXN protein inhibits the reaction [the compound results in increased abundance of Malondialdehyde] (PMID 16099847)

Effects on cell and tissue processes:
- the compound results in increased cell death, in CA3 Region, Hippocampal (PMID 14715437)
- the compound results in increased cell death, in CA1 Region, Hippocampal (PMID 14715437)
- the compound results in increased cell death, in Gastrointestinal Tract, Dopaminergic Neurons, Cells, Cultured (PMID 20007850)
- INHBA protein inhibits the reaction [the compound results in increased cell death], in Mesencephalon, Dopaminergic Neurons, Cells, Cultured (PMID 7882977)
- the compound results in increased neuron death, in Cerebellum, Neurons, Cells, Cultured (PMID 34232128)
- polydatin inhibits the reaction [the compound results in increased neuron death], in Cerebellum, Neurons, Cells, Cultured (PMID 34232128)
- the compound results in decreased regulation of mitochondrial membrane potential, in Mitochondria (PMID 25017139)
- the compound results in increased response to oxidative stress, in Neurons (PMID 7774132)

Compound: 1-Methyl-4-phenylpyridinium (MeSH D015655)
